Organism: Homo sapiens

Regulation collected from pathway and interaction resources:
CEACAM16 (Cell adhesion molecule CEACAM16) acts on [this gene product] [CellTalkDB; PMID 25080593]
CEACAM8 (Cell adhesion molecule CEACAM8) acts on [this gene product] [Cellinker; PMID 32589946]

Intercellular roles and location: adhesion, cell adhesion, cell surface, ecm, extracellular, plasma membrane, receptor, secreted, transmembrane

Target: TECTB
Identifier: Q96PL2
Protein name: Beta-tectorin